Ortholog: protein PET54, mitochondrial
KEGG ortholog K17666
Symbol: PET54

Functional classification:
KEGG Orthology (KO) > Brite Hierarchies > Protein families: genetic information processing > Mitochondrial biogenesis
Mitochondrial biogenesis > Mitochondrial DNA transcription, translation, and replication factors > Mitochondrial transcription and translation factors > Other mitochondrial DNA transcription and translation factors

Genes in model organisms:
Saccharomyces cerevisiae (budding yeast): PET54

Cross-references:
GO: 0045182

References:
McMullin TW and Fox TD. COX3 mRNA-specific translational activator proteins are associated with the inner mitochondrial membrane in Saccharomyces cerevisiae. J Biol Chem 268:11737-41 (1993) PMID:8389363
Valencik ML et al. Disruption of the yeast nuclear PET54 gene blocks excision of mitochondrial intron aI5 beta from pre-mRNA for cytochrome c oxidase subunit I. EMBO J 8:3899-904 (1989) PMID:2555177
